ModelSEED biochemistry: EC 5.1.-

1 reactions.

Ecgonine <=> Pseudoecgonine
  R06730, rxn04561; EC 5.1.-.-; dG'0 0.0 +/- 0.0 kcal/mol (eQuilibrator); KEGG R06730